EPPIN: pathway-derived functional interactions
Reactome functional interaction network. Organism: Homo sapiens.

EPPIN is functionally linked, without direction, to [same complex] CLU, LTF, SEMG1.